Regulation effect of TFPs on antioxidant system
Recent advances in polysaccharides from Tremella fuciformis: isolation, structures, bioactivities and application. Siyu Li, et al. Front Nutr. 2025 Nov 19;12(NA). PMC12672291, F5

Regulation effect of TFPs on antioxidant system. TFPs bolster cellular antioxidant defense by upregulating key enzymes (e.g., SOD, CAT) through the Nrf2 pathway, while simultaneously directly neutralizing various ROS. They also inhibit the NF-κB pathway to reduce subsequent inflammation
